Ptpmt1 (Phosphatidylglycerophosphatase and protein-tyrosine phosphatase 1, Q66GT5), Mus musculus

Lipid metabolism enzyme curated in SwissLipids (SLP:000000643). Curated reactions: 4.

- 1,2-di-(9Z-octadecenoyl)-sn-glycero-3-phospho-(1'-sn-glycerol-3'-phosphate) + H2O => phosphate + 1,2-di-(9Z-octadecenoyl)-sn-glycero-3-phospho-(1'-sn-glycerol) [RHEA:42305]
- H2O + 1,2-dioctanoyl-sn-glycero-3-phospho-1D-myo-inositol-5-phosphate => phosphate + 1,2-dioctanoyl-sn-glycero-3-phospho-1D-myo-inositol [RHEA:42309]
- H2O + 1-acyl-2-hexanoyl-sn-glycero-3-phospho-(1'-D-myo-inositol-5'-phosphate) => phosphate + 1-acyl-2-hexanoyl-sn-glycero-3-phospho-(1'-D-myo-inositol) [RHEA:42321]
- H2O + 1,2-dibutanoyl-sn-glycero-3-phospho-1D-myo-inositol-5-phosphate => 1,2-dibutanoyl-sn-glycero-3-phospho-1D-myo-inositol + phosphate [RHEA:42585]